Complex: BRISC-SHMT2 complex
Organism: Homo sapiens
Complex Portal accession: CPX-9341
Also called: FAM175B-BRCC45-C19orf62-CXorf53-SHMT2 complex; ABRO1-BRCC36-BRE-MERIT40-SHMT2 complex; BRISC complex
Assembly: Heterodecamer

Endogenous deubiquitinase (DUB) inhibitor that specifically recognizes Lys63-linked ubiquitinated chains during cellular stress responses and immune signalling functions. Required for viral protein degradation, as well as IFNAR1 (P17181)/ IFNAR2 (P48551) deubiquitylation and receptor stabilization on the cell membrane. Deubiquitination of Lys63 chains on IFNAR1/IFNAR2 limits their endocytosis and lysosomal degradation, thereby increasing their cell surface expression and stability to promote type 1 interferon activity. SHMT2 performs counterintuitive functions, acting as both an inhibitor of BRISC activity as well as a key mediator of BRISC association at sites of DUB action, in its role as a reversible endogenous BRISC inhibitor that prevents non-specific DUB activity. Pyridoxal-5'-phosphate (Viatmin B6-PLP, CHEBI:18405) is key for the transition of SHMT2 from dimeric to a tetrameric state. Only the inactive, dimeric SHMT2 can interact with BRISC. An increase in intracellular PLP is associated with a reduction in BRISC-SHMT2 interaction and inflammatory signalling.

Properties: U-shaped complex, where BABAM1 and BABAM2, the arms of the complex are supported by two scaffolding partners, BRCC3 and ABRAXAS2, resulting in a 445 kDa assembly upon SHMT2 binding. ABRAXAS2 is thought to functionalize the complex to enable binding of an inactive, dimeric SHMT2. SHMT2 bridges the two arms of the BRISC complex and sits directly above a BRCC36-ABRAXAS2 double-dimer formed through interaction between Glu-30 of BRCC3 and Asn-164 of ABRAXAS2. SHMT2 interacts with BRCC3 and ABRAXAS2 through the MPN domain and with BABAM2 through the UEV-N and UEV-M domains.

Gene Ontology: K63-linked deubiquitinase activity (GO:0061578); BRISC complex (GO:0070552); cytoplasm (GO:0005737); response to vitamin B6 (GO:0034516); metal ion binding (GO:0046872); cysteine-type deubiquitinase activity (GO:0004843)

Components:
- zinc(2+) (CHEBI:29105)
- SHMT2 (Serine hydroxymethyltransferase, mitochondrial, UniProt P34897-3)
- BRCC3 (Lys-63-specific deubiquitinase BRCC36, UniProt P46736)
- ABRAXAS2 (BRISC complex subunit Abraxas 2, UniProt Q15018)
- BABAM1 (BRISC and BRCA1-A complex member 1, UniProt Q9NWV8)
- BABAM2 (BRISC and BRCA1-A complex member 2, UniProt Q9NXR7)

EC: 3.4.19.-
PDB structures: 6H3C, 6R8F
EMDB maps: EMD-4759
Evidence: physical interaction evidence used in manual assertion (ECO:0000353); emdb:EMD-0132
References: PMID 26344097, PMID 31142841, PMID 31253574